An enzyme

Reaction
  NH3 + H2O + acceptor = hydroxylamine + reduced acceptor

Reactions in KEGG
  Ammonia + NAD+ + H2O <=> Hydroxylamine + NADH + H+ (R00143)
  Acceptor + Ammonia + H2O <=> Hydroxylamine + Reduced acceptor (R00284)

Substrates
  NH3; H2O; acceptor

Products
  hydroxylamine; reduced acceptor

Pathways
  Nitrogen metabolism (map00910)
  Metabolic pathways (map01100)

This enzyme is hydroxylamine reductase.
EC 1.7.99.1
Class: Oxidoreductases > Acting on other nitrogenous compounds as donors > With unknown physiological acceptors
Systematic name: ammonia:acceptor oxidoreductase
Also called: hydroxylamine (acceptor) reductase; ammonia:(acceptor) oxidoreductase

Comment
  A flavoprotein. Reduced pyocyanine, methylene blue and flavins act as donors for the reduction of hydroxylamine. May be identical to EC 1.7.2.1, nitrite reductase (NO-forming).

Orthologs
  nitrite reductase (NO-forming) / hydroxylamine reductase (nirS, K15864)
  hydroxylamine reductase (hcp, K05601): E. coli hcp

History
  EC 1.7.99.1 created 1961, modified 1999, modified 2002

References
  Taniguchi H et al. Ann Acad Sci Fenn Ser A II 60:200 (1955)
  WALKER GC and NICHOLAS DJ. Hydroxylamine reductase from Pseudomonas aeruginosa. Biochim Biophys Acta 49:361-8 (1961) PMID:13782715
  Richter CD et al. Cytochrome cd1, reductive activation and kinetic analysis of a multifunctional respiratory enzyme. J Biol Chem 277:3093-100 (2002) PMID:11709555
